17-ethynyl-5-androstene-3, 7, 17-triol
Mus musculus, Comparative Toxicogenomics Database, MeSH C524733

17-ethynyl-5-androstene-3, 7, 17-triol binds to protein:
- Acadsb, Acox3, Adsl, Agl, Bckdha, Cherp, Cnot1, Cstf1, Flad1, Fubp1, Fuca1, Hnrnpd, Hnrnpdl, Hsd17b4, Lrp1, Lypla2, Mapk1, Mapk3, Pcbp1, Polr2b, Rps6ka3, Sec23b, Sec24c, Sirt2, Upf1 (PMID 22384159)

17-ethynyl-5-androstene-3, 7, 17-triol results in decreased activity of protein:
- Tnf (PMID 22384159)

17-ethynyl-5-androstene-3, 7, 17-triol results in decreased expression of:
- Tnf (PMID 22384159)

Interactions in context:
- 17-ethynyl-5-androstene-3, 7, 17-triol inhibits the reaction [Lipopolysaccharides results in increased phosphorylation of IRS1 protein] (PMID 22384159)
